# formaldehyde dismutase
KEGG ortholog K17068
Symbol: fdm
EC: 1.2.98.1

[Reactions catalysed]
2 Formaldehyde + H2O <=> Formate + Methanol (R00614)

[Pathways]
Chloroalkane and chloroalkene degradation (map00625)
Methane metabolism (map00680)
Metabolic pathways (map01100)
Microbial metabolism in diverse environments (map01120)

[Functional classification]
Enzymes > 1. Oxidoreductases > 1.2  Acting on the aldehyde or oxo group of donors > 1.2.98  With other, known, physiological acceptors > 1.2.98.1  formaldehyde dismutase

[Cross-references]
GO: 0047895

[References]
Kato N et al. Formaldehyde dismutase, a novel NAD-binding oxidoreductase from Pseudomonas putida F61. Eur J Biochem 156:59-64 (1986) PMID:3514215
